# GAD2+SLC6A11
Organism: Homo sapiens

Receptors in cell-cell communication lists:
1. GABBR1 (Gamma-aminobutyric acid type B receptor subunit 1): listed by OmniPath ligrecextra; PMID 32871173, 30541966
2. GABBR2 (Gamma-aminobutyric acid type B receptor subunit 2): listed by OmniPath ligrecextra; PMID 32871173, 30541966
3. GABRA1+GABRB2: listed by OmniPath ligrecextra; PMID 23038269, 34417930
4. GABRA1+GABRB2+GABRD: listed by OmniPath ligrecextra; PMID 23038269, 34417930
5. GABRA1+GABRB2+GABRG2: listed by OmniPath ligrecextra; PMID 23038269, 34417930
6. GABRA1+GABRB3: listed by OmniPath ligrecextra; PMID 23038269, 34417930
7. GABRA1+GABRB3+GABRG2: listed by OmniPath ligrecextra; PMID 23038269, 34417930
8. GABRA2+GABRB3+GABRG2: listed by OmniPath ligrecextra; PMID 23038269, 34417930
9. GABRA3+GABRB3+GABRE: listed by OmniPath ligrecextra; PMID 23038269, 34417930
10. GABRA3+GABRB3+GABRG2: listed by OmniPath ligrecextra; PMID 23038269, 34417930
11. GABRA3+GABRB3+GABRQ: listed by OmniPath ligrecextra; PMID 23038269, 34417930
12. GABRA4+GABRB2+GABRD: listed by OmniPath ligrecextra; PMID 23038269, 34417930
13. GABRA4+GABRB3+GABRD: listed by OmniPath ligrecextra; PMID 23038269, 34417930
14. GABRA4+GABRB3+GABRG2: listed by OmniPath ligrecextra; PMID 23038269, 34417930
15. GABRA5+GABRB3+GABRG2: listed by OmniPath ligrecextra; PMID 23038269, 34417930
16. GABRA6+GABRB3+GABRD: listed by OmniPath ligrecextra; PMID 23038269, 34417930
17. GABRA6+GABRB3+GABRG2: listed by OmniPath ligrecextra; PMID 23038269, 34417930